Organism: Saccharomyces cerevisiae
Category: Metabolite Pathway / Metabolic

Description:
The biosynthesis of threonine starts with L-aspartic acid being phosphorylated by an ATP-driven aspartate kinase resulting in a release of an ADP and an L-aspartyl-4-phosphate. This compound interacts with a hydrogen ion through an NADPH-driven aspartate semialdehyde dehydrogenase resulting in the release of a phosphate, an NADP, and an L-aspartate-semialdehyde. The latter compound interacts with a hydrogen ion through an NADPH-driven aspartate kinase / homoserine dehydrogenase resulting in the release of an NADP and an L-homoserine. L-Homoserine is phosphorylated through an ATP driven homoserine kinase resulting in the release of an ADP, a hydrogen ion, and an O-phosphohomoserine. The latter compound then interacts with a water molecule threonine synthase resulting in the release of a phosphate and an L-threonine. L-threonine is degraded into glycine and acetaldehyde by reacting with a threonine aldolase. Acetaldehyde can then be integrated into the mitochondria or stay in the cytosol. It is then degraded into acetyl-CoA through an aldehyde dehydrogenase.

Reactions and transport:
1. L-Aspartic acid + Adenosine triphosphate => Adenosine diphosphate + L-Aspartyl-4-phosphate; catalyst: Aspartate kinase (HOM3); EC 2.7.2.4
2. Hydrogen Ion + L-Aspartyl-4-phosphate + NADPH => NADP + L-Aspartate-semialdehyde + Phosphate; catalyst: aspartate semialdehyde dehydrogenase (HOM2)
3. L-Aspartate-semialdehyde + Hydrogen Ion + NADPH => L-Homoserine + NADP; catalyst: aspartate kinase / homoserine dehydrogenase (HOM3); EC 2.7.2.4
4. L-Homoserine + Adenosine triphosphate => Adenosine diphosphate + Hydrogen Ion + O-Phosphohomoserine; catalyst: homoserine kinase; EC 2.7.1.39
5. Water + O-Phosphohomoserine => L-Threonine + Phosphate; catalyst: Threonine synthase (THR4); EC 4.2.3.1
6. L-Threonine => Glycine + Acetaldehyde; catalyst: Threonine aldolase (GLY1); EC 4.1.2.48
7. Transport: Acetaldehyde [Cytosol] => Acetaldehyde [Mitochondrion]
8. Coenzyme A + NAD + Acetaldehyde => NADH + Hydrogen Ion + Acetyl-CoA; catalyst: potassium-activated aldehyde dehydrogenase, mitochondrial (ALD4)
9. Coenzyme A + NAD + Acetaldehyde => NADH + Hydrogen Ion + Acetyl-CoA; catalyst: magnesium-activated aldehyde dehydrogenase, cytosolic (ALD6); EC 1.2.1.4

Linked pathways:
Endocytosis

Proteins:
aspartic beta semi-aldehyde dehydrogenase (HOM2, P13663); Threonine aldolase (GLY1, P37303); Aspartokinase (HOM3, P10869); potassium-activated aldehyde dehydrogenase, mitochondrial (ALD4, P46367); magnesium-activated aldehyde dehydrogenase, cytosolic (ALD6, P54115); Threonine synthase (THR4, P16120)

Metabolites:
Acetaldehyde; Acetyl-CoA; Adenosine diphosphate; Adenosine triphosphate; Coenzyme A; Glycine; Hydrogen Ion; L-Aspartate-semialdehyde; L-Aspartic acid; L-Aspartyl-4-phosphate; L-Homoserine; L-Threonine; NAD; NADH; NADP; NADPH; O-Phosphohomoserine; Phosphate; Water

References:
PMID 9163906, PMID 2892836, PMID 2168408, PMID 9169868, PMID 2408022, PMID 2204248, PMID 1574125, PMID 8132653, PMID 24374639, PMID 9392076, PMID 9473035, PMID 9169875, PMID 9169874, PMID 1989592

Pathway: Threonine Metabolism (SMP0002322, PW002401)